EC 4.1.1.101: malolactic enzyme

Class: Lyases (EC 4.-.-.-) > Carbon-carbon lyases (EC 4.1.-.-) > Carboxy-lyases (EC 4.1.1.-)
Reaction catalysed:
- (S)-malate + H(+) = (S)-lactate + CO2
Rhea reactions: (S)-malate + H(+) = (S)-lactate + CO2 (RHEA:46276)
Comments:
- The enzyme is involved in the malolactic fermentation of wine, which results in a natural decrease in acidity and favorable changes in wine flavors.
- It has been purified from several lactic acid bacteria, including Leuconostoc mesenteroides, Lactobacillus plantarum, and Oenococcus oeni.
Cofactors recorded on its proteins: Mn(2+) (5), NAD(+) (4), Mg(2+) (1)

Swiss-Prot proteins (5 in 5 organisms):
- Bacillus subtilis (strain 168): ytsJ (O34962)
- Lactiplantibacillus plantarum (strain ATCC BAA-793 / NCIMB 8826 / WCFS1) (Lactobacillus plantarum): mleS (F9UMS6)
- Lactococcus lactis subsp. lactis (strain IL1403) (Streptococcus lactis): mleS (Q48662)
- Leuconostoc mesenteroides: mleS (A0A095AMW7)
- Oenococcus oeni (Leuconostoc oenos): mleA (Q48796)
